Pathway: lipoprotein biosynthesis (diacylglyceryl transfer)
Organism: Limosilactobacillus reuteri (strain DSM 20016) (Lactobacillus reuteri)

Class: Protein modification

Member: Phosphatidylglycerol--prolipoprotein diacylglyceryl transferase, gene lgt (Lreu_0370), UniProt A5VIG5, EC 2.5.1.145
  L-cysteinyl-[prolipoprotein] + a 1,2-diacyl-sn-glycero-3-phospho-(1'-sn-glycerol) = an S-1,2-diacyl-sn-glyceryl-L-cysteinyl-[prolipoprotein] + sn-glycerol 1-phosphate + H(+) [RHEA:56712]
  Location: Cell membrane; Multi-pass membrane protein
  Function: Catalyzes the transfer of the diacylglyceryl group from phosphatidylglycerol to the sulfhydryl group of the N-terminal cysteine of a prolipoprotein, the first step in the formation of mature lipoproteins.
  Evidence for the pathway: by sequence model
